di-myo-inositol phosphate biosynthesis (MetaCyc pathway; reactions matched in BKMS-react)

1. D-glucose 6-phosphate = 1D-myo-inositol 3-phosphate
   enzyme: inositol-3-phosphate synthase (EC 5.5.1.4) [Homo sapiens ISYNA1; Mus musculus Isyna1; Saccharomyces cerevisiae S288C INO1; Arabidopsis thaliana IPS1, IPS2, IPS3]
   note: natural substrates
   ids: KEGG R07324; MetaCyc MYO-INOSITOL-1-PHOSPHATE-SYNTHASE-RXN; SABIO-RK 1181; BRENDA BR262
2. CTP + 1L-myo-inositol 1-phosphate = diphosphate + CDP-1L-myo-inositol
   enzyme: 1L-myo-inositol 1-phosphate cytidylyltransferase (EC 2.7.7.74)
   note: natural substrates
   ids: MetaCyc RXN-11877; BRENDA BR49477,BS437342
3. CDP-1L-myo-inositol + 1L-myo-inositol 1-phosphate = CMP + bis(1L-myo-inositol) 3,1'-phosphate 1-phosphate
   enzyme: CDP-L-myo-inositol myo-inositolphosphotransferase (EC 2.7.8.34)
   note: natural substrates
   ids: MetaCyc RXN-11879; BRENDA BR49479
4. bis(1L-myo-inositol) 3,1'-phosphate 1-phosphate + H2O = bis(myo-inositol)-1,3'-phosphate + phosphate
   enzyme: no enzyme assigned
   note: natural substrates
   ids: MetaCyc RXN-11880
Gene names in square brackets are Swiss-Prot proteins with that EC number.